Cdk1 modulates the activity of several DNA damage checkpoint proteins
An overview of Cdk1-controlled targets and processes. Jorrit M Enserink, et al. Cell Div. 2010;5:11-11. PMC2876151, F7

Cdk1 modulates the activity of several DNA damage checkpoint proteins. DNA damage and replication stress are sensed by a number of proteins that activate the PIKKs Mec1 and Tel1. These kinases activate a signal transduction pathway consisting of the adaptor proteins Mrc1 and Rad9 and the kinases Rad53, Dun1 and Chk1. Cdk1 may phosphorylate Rad9 to boost the signaling cascade. Cdk1 also phosphorylates Rad53, which may prevent checkpoint adaptation, but which may also affect processes involved in cell morphogenesis. Together, Mec1, Tel1, Rad53, Dun1 and Chk1 phosphorylate a number of effector proteins (only a subset of effectors is shown in this figure) that mediate the DNA damage response. Several of these effectors are also targeted by Cdk1, although the consequence of simultaneous phosphorylation by Rad53 and Cdk1 is unclear. Mec1/Tel1 and Cdk1 directly phosphorylate Sae2 to stimulate its nuclease activity, which is important for resection of DSBs, thereby channeling DSBs into the HR pathway. Full resection of DSBs also requires the activity of Dna2 and Sgs1. Phosphorylation of Dna2 by Cdk1 increases its nuclear import, while Cdk1 may affect Sgs1 by phosphorylating Srs2, which leads to formation of subcomplexes consisting of Srs2, Srs2-Mre11 and Sgs1-Mre11. Mec1/Tel1 and Cdk1 also directly phosphorylate Cdc13, resulting in recruitment of telomerase and telomere elongation. See text for details.

Candidate Homo sapiens genes, from OCR of the figure and alias matching: RFC5, RFC4, RFC3, RFC2, MRE11, CDK1, MRC1, SRS2, DNA2, CDC20
